mitoquinone
Rattus norvegicus, Comparative Toxicogenomics Database, MeSH C429014

Mitoquinone results in increased expression of protein:
- Sod2 (PMID 21784090)

Interactions in context:
- mitoquinone inhibits the reaction [Sodium Selenite inhibits the reaction [INS1 protein results in increased phosphorylation of AKT1 protein]] (PMID 24140496)
- [diphenyleneiodonium co-treated with mitoquinol co-treated with mitoquinone] inhibits the reaction [Doxorubicin results in increased activity of CASP3 protein] (PMID 15799720)
- [mitoquinol co-treated with mitoquinone] inhibits the reaction [Hydrogen Peroxide results in increased activity of CASP3 protein] (PMID 15799720)
- mitoquinone inhibits the reaction [Dichlorvos results in increased activity of CASP3 protein] (PMID 21784090)
- [diphenyleneiodonium co-treated with mitoquinol co-treated with mitoquinone] inhibits the reaction [Doxorubicin results in increased activity of CASP8 protein] (PMID 15799720)
- [mitoquinol co-treated with mitoquinone] inhibits the reaction [Hydrogen Peroxide results in increased activity of CASP8 protein] (PMID 15799720)
- mitoquinone inhibits the reaction [Doxorubicin results in decreased expression of COX2 protein] (PMID 19217856)
- mitoquinone inhibits the reaction [Doxorubicin results in decreased expression of COX5A protein] (PMID 19217856)
- mitoquinone inhibits the reaction [Dichlorvos affects the localization of CYCS protein] (PMID 21784090)
- [diphenyleneiodonium co-treated with mitoquinol co-treated with mitoquinone] inhibits the reaction [Doxorubicin results in increased expression of FASL protein] (PMID 15799720)
- [mitoquinol co-treated with mitoquinone] inhibits the reaction [Hydrogen Peroxide results in increased expression of FASL protein] (PMID 15799720)
- [diphenyleneiodonium co-treated with mitoquinol co-treated with mitoquinone] inhibits the reaction [Doxorubicin affects the localization of NFATC3 protein] (PMID 15799720)
- [mitoquinol co-treated with mitoquinone] inhibits the reaction [Hydrogen Peroxide affects the localization of NFATC3 protein] (PMID 15799720)
- mitoquinone inhibits the reaction [SOD2 mutant form results in increased expression of PPARGC1A protein] (PMID 24563852)
- mitoquinone inhibits the reaction [SOD2 mutant form results in increased expression of UQCRC2 protein] (PMID 24563852)
- [mitoquinone results in increased expression of SOD2 protein] which results in decreased susceptibility to Dichlorvos (PMID 21784090)

Effects on cell and tissue processes:
- mitoquinone inhibits the reaction [SOD2 mutant form results in increased cellular respiration], in Kidney, Cells, Cultured, Mitochondria (PMID 24563852)
- mitoquinone inhibits the reaction [SOD2 mutant form results in increased mitochondrion organization], in Kidney, Cells, Cultured, Mitochondria (PMID 24563852)
- mitoquinone inhibits the reaction [Oxygen deficiency results in increased reactive oxygen species biosynthetic process], in Astrocytes, Mitochondria, Cells, Cultured (PMID 26203141)
- mitoquinone inhibits the reaction [Sodium Selenite results in increased reactive oxygen species metabolic process], in Liver (PMID 24140496)
- mitoquinone inhibits the reaction [Sodium Selenite results in increased reactive oxygen species metabolic process], in Hepatocytes, Cell Line (PMID 24140496)
- mitoquinone inhibits the reaction [Cocaine results in increased response to oxidative stress], in Heart (PMID 20566328)
- mitoquinone inhibits the reaction [SOD2 mutant form results in increased superoxide anion generation], in Kidney, Cells, Cultured (PMID 24563852)
